dimethoxon
Aphis gossypii, Comparative Toxicogenomics Database, MeSH C002302

Interactions in context:
- ACHE protein affects the susceptibility to dimethoxon (PMID 20692243)
